AHCYL1: innate immunity interactions
Curated in InnateDB. Organism: Homo sapiens.

- BID interacts with AHCYL1 (physical association). two hybrid, PMID 25416956
- Phosphorylation of AHCYL1 by SRPK1 (phosphorylation reaction; SRPK1 as enzyme, AHCYL1 as enzyme target). protein kinase assay, PMID 23602568
- ZC3H3 interacts with AHCYL1 (physical association). anti bait coimmunoprecipitation, epithelial cell, embryonic kidney cell line, PMID 26186194
- ZNF444 interacts with AHCYL1 (physical association). anti tag coimmunoprecipitation, epithelial cell, embryonic kidney cell line, PMID 26186194